L-Arginine
KEGG compound C00062
Also called: (S)-2-Amino-5-guanidinovaleric acid; L-Arg

## Properties
* Formula: C6H14N4O2
* Exact mass: 174.1117
* Mol weight: 174.20

## Reactions
* L-Arginine + H2O <=> L-Ornithine + Urea (R00551, EC 3.5.3.1)
* L-Arginine + H2O <=> L-Citrulline + Ammonia (R00552, EC 3.5.3.6)
* ATP + L-Arginine <=> ADP + L-Arginine phosphate (R00554, EC 2.7.3.3)
* 2 L-Arginine + 4 Oxygen + 3 NADPH + 3 H+ <=> 2 Nitric oxide + 2 L-Citrulline + 3 NADP+ + 4 H2O (R00557, EC 1.14.13.39)
* L-Arginine + Oxygen + NADPH + H+ <=> N(omega)-Hydroxyarginine + NADP+ + H2O (R00558, EC 1.14.13.39)
* L-Arginine + Oxygen <=> 4-Guanidinobutanamide + CO2 + H2O (R00559, EC 1.13.12.1)
* Octopine + NAD+ + H2O <=> L-Arginine + Pyruvate + NADH + H+ (R00562, EC 1.5.1.11)
* Nopaline + NADP+ + H2O <=> L-Arginine + 2-Oxoglutarate + NADPH + H+ (R00563, EC 1.5.1.19)
* L-Arginine + Glycine <=> L-Ornithine + Guanidinoacetate (R00565, EC 2.1.4.1)
* L-Arginine <=> Agmatine + CO2 (R00566, EC 4.1.1.19)
* L-Arginine <=> D-Arginine (R00567, EC 5.1.1.10, 5.1.1.9)
* ATP + L-Tyrosine + L-Arginine <=> AMP + Diphosphate + Kyotorphin (R00735, EC 6.3.2.24)
* Succinyl-CoA + L-Arginine <=> CoA + N2-Succinyl-L-arginine (R00832, EC 2.3.1.109)
* ATP + L-Arginine + beta-Alanine <=> ADP + Orthophosphate + beta-Alanyl-L-arginine (R00912, EC 6.3.2.11)
* N-(L-Arginino)succinate <=> Fumarate + L-Arginine (R01086, EC 4.3.2.1)
* Taurine + L-Arginine <=> Taurocyamine + L-Ornithine (R01686, EC 2.1.4.1)
* N(omega)-(ADP-D-ribosyl)-L-arginine + H2O <=> L-Arginine + ADP-ribose (R01886, EC 3.2.2.19)
* L-Arginine + 4-Aminobutanoate <=> L-Ornithine + 4-Guanidinobutanoate (R01989, EC 2.1.4.1)
* L-Arginine + 1-Amino-1-deoxy-scyllo-inositol 4-phosphate <=> L-Ornithine + 1-Guanidino-1-deoxy-scyllo-inositol 4-phosphate (R03477, EC 2.1.4.2)
* ATP + L-Arginine + tRNA(Arg) <=> AMP + Diphosphate + L-Arginyl-tRNA(Arg) (R03646, EC 6.1.1.19)
* D-Glyceraldehyde 3-phosphate + L-Arginine <=> L-N2-(2-Carboxyethyl)arginine + Orthophosphate (R05465, EC 2.5.1.66)
* N1-Amidinostreptamine 6-phosphate + L-Arginine <=> Streptidine 6-phosphate + L-Ornithine (R05547)
* L-Arginine + Pyruvate <=> 5-Guanidino-2-oxopentanoate + L-Alanine (R08197, EC 2.6.1.84)
* L-Arginine + 2-Oxoglutarate + Oxygen <=> beta-Hydroxyarginine + Succinate + CO2 (R09363, EC 1.14.11.41)
* ATP + [L-Asp(4-L-Arg)]n-L-Asp + L-Arginine <=> ADP + Orthophosphate + [L-Asp(4-L-Arg)]n+1 (R09593, EC 6.3.2.30)
* L-Arginine + 2-Oxoglutarate + Oxygen <=> L-Glutamate 5-semialdehyde + Guanidine + Succinate + CO2 (R09785, EC 1.14.20.7)
* 2-Oxoglutarate + L-Arginine + Oxygen <=> Succinate + CO2 + 5-Hydroxy-L-arginine (R10081, EC 1.14.20.7)
* 2 L-Arginine + 3 NADH + 3 H+ + 4 Oxygen <=> 2 L-Citrulline + 2 Nitric oxide + 3 NAD+ + 4 H2O (R10106)
* L-Arginine + Oxygen + NADH + H+ <=> N(omega)-Hydroxyarginine + NAD+ + H2O (R10107)
* 5 ATP + 3 L-4-Hydroxyphenylglycine + L-Arginine + L-Serine + H2O <=> 5 AMP + 5 Diphosphate + Nocardicin G + L-4-Hydroxyphenylglycyl-L-arginine (R10880)
* 5-Guanidino-2-oxopentanoate + NADH + H+ + Ammonia <=> L-Arginine + NAD+ + H2O (R11031, EC 1.4.1.25)
* 5-Guanidino-2-oxopentanoate + NADPH + H+ + Ammonia <=> L-Arginine + NADP+ + H2O (R11032, EC 1.4.1.25)
* L-Arginine <=> N(omega)-Hydroxyarginine (R11033)
* ATP + L-Arginine + L-Amino acid <=> ADP + Orthophosphate + L-Arginyl-L-amino acid (R11085, EC 6.3.2.48)
* L-Arginine + H2O + Oxygen <=> 5-Guanidino-2-oxopentanoate + Ammonia + Hydrogen peroxide (R11604, EC 1.4.3.25)
* 2 L-Arginine + 3 Reduced flavodoxin + 4 Oxygen <=> 2 L-Citrulline + 2 Nitric oxide + 3 Oxidized flavodoxin + 4 H2O (R11711, EC 1.14.14.47)
* 2 L-Arginine + 2 Reduced flavodoxin + 2 Oxygen <=> 2 N(omega)-Hydroxyarginine + 2 Oxidized flavodoxin + 2 H2O (R11712, EC 1.14.14.47)
* L-Arginine + L-Lysine <=> L-Ornithine + Homoarginine (R12506, EC 2.1.4.3)
* ATP + L-Arginine <=> Diphosphate + (L-Arginyl)adenylate (R12572, EC 6.2.1.63)
* L-Arginine + Peptidyl-carrier protein + ATP <=> L-Arginyl-[pcp] + AMP + Diphosphate (R12573, EC 6.2.1.63)
* Nopaline + H2O + Acceptor <=> L-Arginine + 2-Oxoglutarate + Reduced acceptor (R12706)
* Octopine + H2O + Acceptor <=> L-Arginine + Pyruvate + Reduced acceptor (R12707)
* S-Adenosyl-L-methionine + L-Arginine <=> S-Adenosyl-L-homocysteine + N(omega)-Methyl-L-arginine (R12929, EC 2.1.1.381)
* L-Arginine + 2-Oxoglutarate <=> 5-Guanidino-2-oxopentanoate + L-Glutamate (R13305, EC 2.6.1.125)
* L-Arginine + 2 H2O <=> L-Ornithine + CO2 + 2 Ammonia (R13308, EC 3.5.3.27)
* L-Arginine + L-Valine <=> N-Amidino-L-valine + L-Ornithine (R13429, EC 2.1.4.4)
* 2 L-Arginine <=> Nalpha-Amidino-L-arginine + L-Ornithine (R13430, EC 2.1.4.5)

## Pathways
* Arginine biosynthesis (map00220)
* Monobactam biosynthesis (map00261)
* Arginine and proline metabolism (map00330)
* Clavulanic acid biosynthesis (map00331)
* D-Amino acid metabolism (map00470)
* Aminoacyl-tRNA biosynthesis (map00970)
* Biosynthesis of various other secondary metabolites (map00997)
* Biosynthesis of various antibiotics (map00998)
* Biosynthesis of plant secondary metabolites (map01060)
* Biosynthesis of alkaloids derived from ornithine, lysine and nicotinic acid (map01064)
* Metabolic pathways (map01100)
* Biosynthesis of secondary metabolites (map01110)
* Biosynthesis of amino acids (map01230)
* ABC transporters (map02010)
* Efferocytosis (map04148)
* mTOR signaling pathway (map04150)
* Protein digestion and absorption (map04974)
* Amyotrophic lateral sclerosis (map05014)
* Pathways of neurodegeneration - multiple diseases (map05022)
* Chagas disease (map05142)
* Amoebiasis (map05146)
* Central carbon metabolism in cancer (map05230)

## Modules
* Urea cycle (M00029)
* Creatine pathway (M00047)
* Polyamine biosynthesis, arginine => agmatine => putrescine => spermidine (M00133)
* Polyamine biosynthesis, arginine => ornithine => putrescine (M00134)
* Clavaminate biosynthesis, arginine + glyceraldehyde-3P => clavaminate (M00674)
* Nocardicin A biosynthesis, L-pHPG + arginine + serine => nocardicin A (M00736)
* Cycloserine biosynthesis, arginine/serine => cycloserine (M00785)
* Arginine biosynthesis, ornithine => arginine (M00844)
* Arginine biosynthesis, glutamate => acetylcitrulline => arginine (M00845)
* Arginine succinyltransferase pathway, arginine => glutamate (M00879)
* D-Arginine racemization, D-arginine => L-arginine (M00947)
* Ornithine-ammonia cycle (M00978)

## Networks
* Glycine, serine and arginine metabolism (nt06033)
* Efferocytosis (nt06535)

## Classification
* Compounds with biological roles > Peptides > Amino acids > Common amino acids

## Comment
* Same as: D02982

## Cross-references
* CAS: 74-79-3
* PubChem: 3362
* ChEBI: 16467
* KNApSAcK: C00001340
* PDB-CCD: ARG[PDBj] GND[PDBj]
* J-GLOBAL: J9.182K
